SARS-CoV-2 infection and oxidative stress: Pathophysiological insight into thrombosis and therapeutic opportunities
SARS-CoV-2 infection and oxidative stress: Pathophysiological insight into thrombosis and therapeutic opportunities. Mohammad Shah Alam, et al. Cytokine Growth Factor Rev. 2022 Feb;63:44-57. PMC8591899, F5

The Keap1/Nrf2 signalling pathway involved in antioxidant production. In healthy conditions, Nrf2 is constantly ubiquitinated (Ub) by Keap1 in the cytoplasm and subsequently degraded by the proteasome. In presence of ROS or electrophiles, Keap1 is inactivated, leading to the accumulation of Nrf2 in the cytosol and subsequent translocation to the nucleus where it stimulates transcription of many target genes with antioxidant response elements (ARE) sequences in their promoters.

Possible Homo sapiens genes, matched automatically to the figure's text: KEAP1, MAF, NEB
Possible Mus musculus genes, matched automatically to the figure's text: Keap1, Maf, Neb
